CD1C: pathway-derived functional interactions
Reactome functional interaction network. Organism: Homo sapiens.

- CD1C is functionally linked, without direction, to [same complex, shared input] CD247, CD3D, CD3E, CD3G, TRAC, TRAV19, TRAV29DV5, TRAV8-4, TRBC1, TRBV12-3, TRBV7-9.
- CD1C is functionally linked, without direction, to [same complex] B2M.